Cct6b (MGI:MGI:1329013)
Organism: Mus musculus
Type: Gene Ontology causal activity model

Other statements:
- Cct6b (part of chaperonin-containing T-complex) [direct assay: PMID 7828721]